Type: protein
Organism: Homo sapiens

Curated causal relations that act on it:
- PRKACA (cAMP-dependent protein kinase catalytic subunit alpha) down-regulates the activity of [this protein] by phosphorylation at Ser229 (LLFPRLKsISERLSV).
  Evidence (PMID 2176601; in vitro): Phosphorylation at one of these sites (serine 243) could be increased by A kinase in vitro. phosphorylation of [this protein] reconstituted into single bilayers increased the voltage dependence and long-term closures of the channels observed.

Regulated entity: MIP
Identifier: P30301
Protein name: Lens fiber major intrinsic protein